A KEGG ortholog group

Functional classification:
KEGG Orthology (KO) > Brite Hierarchies > Protein families: genetic information processing > Ribosome biogenesis
Enzymes > 2. Transferases > 2.3  Acyltransferases > 2.3.1  Transferring groups other than aminoacyl groups > 2.3.1.266  [ribosomal protein bS18]-alanine N-acetyltransferase
Ribosome biogenesis > Prokaryotic type > ribosomal protein modification factors

The ortholog described above: [ribosomal protein S18]-alanine N-acetyltransferase / [ribosomal protein L31]-L-lysine N-acetyltransferase
KEGG ortholog K03789
Symbol: rimI
EC: 2.3.1.266, 2.3.1.338

Genes in model organisms:
Escherichia coli K-12 MG1655: rimI
Bacillus subtilis subsp. subtilis 168: rimI
Mycobacterium tuberculosis H37Rv: rimI
Pseudomonas aeruginosa PAO1: rimI
Synechocystis sp. PCC 6803: sll0310, rimI

Cross-references:
COG: COG0456
GO: 0008999

References:
Vetting MW et al. Crystal structure of RimI from Salmonella typhimurium LT2, the GNAT responsible for N(alpha)-acetylation of ribosomal protein S18. Protein Sci 17:1781-90 (2008) doi:10.1110/ps.035899.108
Yoshikawa A et al. Cloning and nucleotide sequencing of the genes rimI and rimJ which encode enzymes acetylating ribosomal proteins S18 and S5 of Escherichia coli K12. Mol Gen Genet 209:481-8 (1987) PMID:2828880
